NikR regulon
Edwardsiella tarda EIB202, RegPrecise 3

Biological process: Nickel homeostasis
Effector: Nickel ion, (Ni2+)
Regulator family: NikR
Regulator locus tag: ETAE_0262
Regulog: NikR - Enterobacteriales
Regulator type: Transcription factor
Regulation mode: repressor
Size: 11 genes in 3 operons
Method: comparative genomics reconstruction; positions are relative to the first gene's start codon

Regulated operons:
- nikA-nikB-nikC-nikD-nikE. Site: GTATGCAGAATTTATAAAATCATCATAC at -59 (score 7.7). Genes: nikA (ETAE_1379): nickel ABC transporter, periplasmic nickel-binding protein; nikB (ETAE_1378): nickel transporter permease NikB; nikC (ETAE_1377): nickel transporter permease NikC; nikD (ETAE_1376): nickel transporter ATP-binding protein NikD; nikE (ETAE_1375): nickel transporter ATP-binding protein NikE.
- yntA-yntB-yntC-yntD-yntE. Site: GTATGCAGAAGTAAGGAAAAGTGCATAC at -171 (score 5.3). Genes: yntA (ETAE_1580): predicted nickel ABC transporter, substrate-binding protein; yntB (ETAE_1579): predicted nickel ABC transporter, permease protein; yntC (ETAE_1578): predicted nickel ABC transporter, permease protein; yntD (ETAE_1577): predicted nickel ABC transporter, ATP-binding protein; yntE (ETAE_1576): predicted nickel ABC transporter, ATPase component.
- nxiA. Site: GTATGACAATTTCATGAAAAGATCATAC at -120 (score 6.9). Genes: nxiA (ETAE_2654): high-affinity nickel-transporter.
